Reaction: acetyl-CoA:alcohol O-acetyltransferase
KEGG reaction R00627

[Equation]
Acetyl-CoA + Alcohol <=> CoA + Acetic ester

[Compounds]
  CoA (C00010, C21H36N7O16P3S)
  Acetyl-CoA (C00024, C23H38N7O17P3S)
  Alcohol (C00069, HOR)
  Acetic ester (C01883, C2H3O2R)

[Substrate-product pairs]
  CoA / Acetyl-CoA (RC00004)
  Alcohol / Acetic ester (RC00339)

[Enzymes]
  alcohol O-acetyltransferase (EC 2.3.1.84)

[Orthologs]
  alcohol O-acetyltransferase (ATF, K00664): budding yeast ATF2, ATF1

[Comment]
  general reaction

[Cross-references]
  RHEA: 17232
